Organism: Homo sapiens
Source: UbiBrowser, known E3 ligase substrates

Substrates (12):
- AMBRA1 (autophagy and beclin 1 regulator 1): PMID 24980959
- GMNN (geminin DNA replication inhibitor): PMID 20697353
- H2AC11 (H2A clustered histone 11): PMID 16702407
- H2AC18 (H2A clustered histone 18): PMID 22199232
- H2AC20 (H2A clustered histone 20): PMID 20351251
- H2AX (H2A.X variant histone): PMID 21676867
- H2AZ1 (H2A.Z variant histone 1): PMID 17636032
- RASSF10 (Ras association domain family member 10): PMID 34224728
- RNF2 (ring finger protein 2): PMID 22910419
- RRM1 (ribonucleotide reductase catalytic subunit M1): PMID 24614341
- RYBP (RING1 and YY1 binding protein): PMID 17070805
- TBKBP1 (TBK1 binding protein 1): PMID 40148469

E3 family: RING
E3 ubiquitin ligase: RNF2 (ring finger protein 2)
